N-acetylmuramoyl-pentapeptide-diphospho-decaprenol (cpd23183) in ModelSEED biochemistry

formula C82H131N7O23P2, charge -4, mass 1647.0; SMILES CC(=O)N[C@H]1[C@@H](OP(=O)([O-])OP(=O)([O-])OC/C=C(/C)CC/C=C(/C)CC/C=C(/C)CC/C=C(/C)CC/C=C(/C)CC/C=C(/C)CC/C=C(/C)CC/C=C(\C)CC/C=C(\C)CCC=C(C)C)O[C@H](CO)[C@@H](O)[C@@H]1O[C@H](C)C(=O)N[C@@H](C)C(=O)N[C@H](CCC(=O)N[C@@H](CCC[C@@H]([NH3+])C(=O)[O-])C(=O)N[C@H](C)C(=O)N[C@H](C)C(=O)[O-])C(=O)[O-]; InChIKey VUFAGTBSJIOYBG-YBOSCUEQSA-J

Synonyms: N-acetylmuramoyl-L-alanyl-D-glutamyl-meso-2,6-diaminoheptanedioate-D-alanyl-D-alanine-diphosphodecaprenol; Dec-PP-MurNAc-L-Ala-gamma-D-Glu-meso-DAP-D-Ala-D-Ala; decaprenyl-diphospho-N-acetylmuramoyl-pentapeptide

MetaCyc CPD-11997

Formed in:
- Decaprenol phosphate + UDP-N-acetylmuramoyl-L-Ala-D-gamma-Glu-6-carboxy-L-Lys-(D-Ala)2 <=> UMP + N-acetylmuramoyl-pentapeptide-diphospho-decaprenol (rxn21322, EC 2.7.8.-)
Consumed in:
- UDP-N-acetylglucosamine + N-acetylmuramoyl-pentapeptide-diphospho-decaprenol <=> UDP + H+ + GlcNAc-(1->4)-MurNAc-pentapeptide-diphospho-decaprenol (rxn21323, EC 2.4.1.227)